UMP biosynthesis via de novo pathway in Rhodococcus opacus (strain B4)

Class: Pyrimidine metabolism

Sub-pathway: (S)-dihydroorotate from bicarbonate
Step 2 of 3: Aspartate carbamoyltransferase catalytic subunit, gene pyrB (ROP_69290), UniProt C1B4I7, EC 2.1.3.2
  carbamoyl phosphate + L-aspartate = N-carbamoyl-L-aspartate + phosphate + H(+) [RHEA:20013]
  Function: Catalyzes the condensation of carbamoyl phosphate and aspartate to form carbamoyl aspartate and inorganic phosphate, the committed step in the de novo pyrimidine nucleotide biosynthesis pathway.
  Evidence for the pathway: by sequence model

Sub-pathway: orotate from (S)-dihydroorotate (quinone route)
Step 1 of 1: Dihydroorotate dehydrogenase (quinone), gene pyrD (ROP_06260), UniProt C1ASU1, EC 1.3.5.2
  (S)-dihydroorotate + a quinone = orotate + a quinol [RHEA:30187]
  Cofactors: FMN
  Location: Cell membrane; Peripheral membrane protein
  Function: Catalyzes the conversion of dihydroorotate to orotate with quinone as electron acceptor.
  Evidence for the pathway: by sequence model
